Reaction catalysed:
- Hydrolyzes arginyl bonds, preferably with Pro in the P2 position

Swiss-Prot proteins (1 in 1 organisms):
- Halocynthia roretzi (Sea squirt) (Cynthia roretzi): Q966V2

This is EC 3.4.21.99, spermosin.
Class: Hydrolases (EC 3.-.-.-) > Acting on peptide bonds (peptidases) (EC 3.4.-.-) > Serine endopeptidases (EC 3.4.21.-)
Comments:
- The enzyme from the ascidian (Prochordate) Halocynthia roretzi is localized in the sperm head, and released during sperm activation.
- A proline-rich region is involved in binding to the vitelline coat of the egg.
- Belongs to peptidase family S1.
